# ETV3 (ETS variant transcription factor 3)

Organism: Homo sapiens
Source: TRRUST v2
Content: regulatory links found by sentence-based text mining and checked by hand

Repressed targets (2):
- NFKB1 (nuclear factor kappa B subunit 1): PMID 18025162
- RELA (RELA proto-oncogene, NF-kB subunit): PMID 18025162

Targets, direction not stated (1):
- MMP1 (matrix metallopeptidase 1): PMID 10913304
